KRT35: pathway-derived functional interactions
Reactome functional interaction network. Organism: Homo sapiens.

KRT35 is functionally linked, without direction, to [same complex, shared input] KRT1, KRT2, KRT3, KRT4, KRT5, KRT6A, KRT6B, KRT6C, KRT7, KRT71, KRT72, KRT73, KRT74, KRT75, KRT76, KRT77, KRT78, KRT79, KRT8, KRT80, KRT81, KRT82, KRT83, KRT84, KRT85, KRT86.